SH2D2A (Homo sapiens): relations recorded in PhosphoSitePlus

SH2D2A has its phosphorylation controlled by LCK [PMID 15592455, 16497976, 16946300, 18541536, 20090780].